'De novo' GDP-fucose biosynthetic process 1 (Mouse)
Organism: Mus musculus
Type: Gene Ontology causal activity model
Gene products: Gfus, Gmds, Slc35c1

Steps, upstream to downstream:
1. GDP-mannose 4,6-dehydratase activity, enabled by Gmds [direct assay, sequence orthology: PMID 29033318, PMID 9525924]
   GDP-alpha-D-mannose(2-) => water + GDP-4-dehydro-6-deoxy-alpha-D-mannose(2-)
   occurs in: cytosol [PMID 29033318]
   part of: 'de novo' GDP-L-fucose biosynthetic process [PMID 9525924]
2. GDP-fucose transmembrane transporter activity, enabled by Slc35c1 [mutant phenotype: PMID 17276979]
   ends in: Golgi lumen [PMID 17276979]
   input: GDP-beta-L-fucose(2-) [PMID 17276979]
   occurs in: Golgi membrane [PMID 17276979]
   part of: 'de novo' GDP-L-fucose biosynthetic process [PMID 17276979]
   starts from: cytosol [PMID 17276979]
3. isomerase activity, enabled by Gfus [direct assay, mutant phenotype: PMID 12186857, PMID 29033318]
   input: GDP-4-dehydro-6-deoxy-alpha-D-mannose(2-)
   occurs in: cytosol [PMID 29033318]
   part of: 'de novo' GDP-L-fucose biosynthetic process [PMID 12186857]
   provides input for step 4 (Gfus GDP-L-fucose synthase activity)
4. GDP-L-fucose synthase activity, enabled by Gfus [direct assay, mutant phenotype: PMID 12186857, PMID 29033318]
   hydron + NADPH(4-) => NADP(3-) + GDP-beta-L-fucose(2-)
   occurs in: cytosol [PMID 29033318]
   part of: 'de novo' GDP-L-fucose biosynthetic process [PMID 12186857]